# Galactosylmannosylneogalabiaosylceramide
KEGG glycan G12767
Also called: (Gal)3 (Man)1 (Cer)1

Properties
* Mass: 648.6 (Cer)
* Composition: (Gal)3 (Man)1 (Cer)1

Cross-references
* GlyTouCan: G80091RB
* JCGGDB: JCGG-STR016104
* LipidBank: GSG2046

References
* Sugita M et al. Structural elucidation of two novel amphoteric glycosphingolipids from the earthworm, Pheretima hilgendorfi. Biochim Biophys Acta 1259:220-6 (1995) PMID:8541328
